AMP biosynthesis via de novo pathway in Oenococcus oeni (strain ATCC BAA-331 / PSU-1)

Class: Purine metabolism

Sub-pathway: AMP from IMP
Step 1 of 2: Adenylosuccinate synthetase, gene purA (OEOE_1126), UniProt Q04EU8, EC 6.3.4.4
  IMP + L-aspartate + GTP = N(6)-(1,2-dicarboxyethyl)-AMP + GDP + phosphate + 2 H(+) [RHEA:15753]
  Cofactors: Mg(2+)
  Location: Cytoplasm
  Function: Plays an important role in the de novo pathway of purine nucleotide biosynthesis. Catalyzes the first committed step in the biosynthesis of AMP from IMP.
  Evidence for the pathway: by sequence model
